Organism: Homo sapiens

Components:
- CBX4 (E3 SUMO-protein ligase CBX4, UniProt O00257)
- PCGF2 (Polycomb group RING finger protein 2, UniProt P35227)
- PHC3 (Polyhomeotic-like protein 3, UniProt Q8NDX5)
- RNF2 (E3 ubiquitin-protein ligase RING2, UniProt Q99496)

EC: 2.3.2.27
Evidence: biological system reconstruction evidence based on inference from background scientific knowledge used in manual assertion (ECO:0005547)
References: PMID 34009336, PMID 22325352, PMID 26711500, PMID 28087428, PMID 34680880

Complex: Polycomb repressive complex 1, RING2-PCGF2-CBX4-PHC3 variant
Complex Portal accession: CPX-7525
Also called: RING1A-PCGF2-CBX4-PHC3 complex; cPRC1.2 complex; Canonical PRC1 complex

E3 ubiquitin-protein ligase that acts as a transcriptional repressor by mediating the monoubiquitination of Lys-119 of histone H2A, compacting chromatin, stalling RNA polymerase II and transcriptionally silencing genes critical for development. CBX4 contributes to the maintenance of epithelial identity in the developing epidermis by repressing non-epidermal gene expression programs.

Properties: The RING2 and PCGF component associate through extensive contacts between partially hydrophilic surfaces of their RING fingers, forming a heterodimeric RING ubiquitin ligase. The Ub-like motif in RING2 binds the CBX protein. Ub-like motifs of PCGF2/4 proteins bind PHC family members. PRC1 aggregates may form in a cooperativity-driven, hierarchical manner, for example through heterodimerization of RING1-RING2. MBT domain (IPR004092) proteins are often found associated with these complexes.

Gene Ontology: negative regulation of DNA-templated transcription (GO:0045892); histone ubiquitin ligase activity (H2A-K119 specific) (GO:0140862); chromatin (GO:0000785); heterochromatin formation (GO:0031507); PRC1 complex (GO:0035102)